Protein: Homer3 (homer scaffolding protein 3)
Species: Mus musculus
Database: PhosphoSitePlus regulatory sites
Protein type: Adaptor/scaffold
UniProt: Q99JP6

Modified sites with a known effect (2):
- S120 phosphorylation: ARLAREKsQDGGEFT | function: molecular association, regulation | protein binding: GluR5 (disrupted) | note: circuit hyperexcitability in fragile X syndrome | PMID 26670047
- S159 phosphorylation: EKLFRSQsADTPGPT | function: molecular association, regulation | protein binding: GluR5 (disrupted) | note: circuit hyperexcitability in fragile X syndrome | PMID 26670047
